A KEGG ortholog group

Diseases:
Meckel syndrome (H00261)
Retinitis pigmentosa (H00527)
Joubert syndrome and related disorders (H00530)
COACH syndrome (H01001)

Functional classification:
KEGG Orthology (KO) > Brite Hierarchies > Protein families: signaling and cellular processes > Cilium and associated proteins
Cilium and associated proteins > Primary cilia and associated proteins > MKS complex

Name of this ortholog: coiled-coil and C2 domain-containing protein 2A
KEGG ortholog K19352
Symbol: CC2D2A

Genes in model organisms:
Homo sapiens (human): CC2D2A
Mus musculus (house mouse): Cc2d2a
Drosophila melanogaster (fruit fly): Cc2d2a
Caenorhabditis elegans (nematode): mks-6
Rattus norvegicus (rat): Cc2d2a
Danio rerio (zebrafish): cc2d2a

References:
Gorden NT et al. CC2D2A is mutated in Joubert syndrome and interacts with the ciliopathy-associated basal body protein CEP290. Am J Hum Genet 83:559-71 (2008) doi:10.1016/j.ajhg.2008.10.002
